Subfunctionalization of D27 Isomerase Genes in Saffron
Subfunctionalization of D27 Isomerase Genes in Saffron. Alberto José López-Jiménez, et al. Int J Mol Sci. 2022 Sep;23(18):10543. PMC9504799, F1

Carotenoid biosynthetic pathway from geranylgeranyl diphosphate to β-carotene. The steps in which carotenoid isomerases are known to be involved are indicated by the name of the corresponding enzymes. The described isomerase activity of D27 over β-carotene is indicated in red.
